Pathway figure: Comparison of pathway analysis on the data set using the MBCB, RMA or RAW background corrections
Paper: Enhanced identification and biological validation of differential gene expression via Illumina whole-genome expression arrays through the use of the model-based background correction methodology. Liang-Hao Ding, et al. Nucleic Acids Res. 2008 Jun;36(10):e58-e58. PMC2425463, F6
Text mining of the figure suggests these Homo sapiens genes: EGF, CSF2, MAPK1, MAPK3, MAPK11, MAPK12, MAPK13, MAPK14, MAPK8, MAPK9, MAPK10, CRK, AIMP2, GRAP2, AHSA1, POLDIP2, RPE65, UVRAG, TP63, CKAP4, NFKB1, EPHB2

Caption: Comparison of pathway analysis on the data set using the MBCB, RMA or RAW background corrections. (A) IPA canonical pathway analysis depicting the top 9 signaling pathways that changed in AML tissues. The MBCB methodology identified more genes than either methodology in most categories. It also identified the death receptor pathway as the pathway that showed the most differences between the MBCB, RMA and RAW methods. (B) Scheme of death receptor pathway overlaid with the expression ratio of the MBCB data set. (C) Scheme of death receptor pathway overlaid with the expression ratio of the RMA data set. (D) Scheme of the death receptor pathway overlaid with the expression ratios from the RAW data set. Red, over-expressed in AML; green, under-expressed in AML; white, no significant change between AML and normal tissues. The cartoons show activation of Tnfr2 and NF-kappaB signaling in the MBCB data set and the failure of detection of the same pathway by the RMA and RAW data sets.
